Pathway figure: Polycomb Group (PcG) Proteins and Human Cancers: Multifaceted Functions and Therapeutic Implications
Paper: Polycomb Group (PcG) Proteins and Human Cancers: Multifaceted Functions and Therapeutic Implications. Wei Wang, et al. Med Res Rev. ;35(6):1220-1267. PMC4718713, F5
Possible Homo sapiens genes, matched automatically to the figure's text: TNF, GSK3B, APC, CTNNB1, BMI1

Caption: (A) The PRC1 subunit, BMI1, acts as an activator of the WNT pathway by repressing the Dickkopf (DKK) family of WNT inhibitors. The Wnt/β-Catenin pathway regulates stem cell pluripotency and cell fate decisions during development. In the presence of the Wnt ligand, the co-receptor LRP5/6 forms a complex with Wnt-bound frizzled, activating disheveled (Dvl) by sequential phosphorylation, poly-ubiquitination, and polymerization, which displaces GSK-3β from APC/axin, causing the nuclear translocation of β-catenin and the subsequent recruitment of TCF DNA-binding factors as co-activators for transcription. BMI1 represses the expression of the DKK proteins. DKK1 repression leads to the upregulation of the WNT target, c-Myc, which leads to further transcriptional autoactivation of BMI1. (B) The binding of TNFα to the TNF receptor (TNFR), causes the recruitment of TNFR1-associated death domain protein (TRADD), receptor-interacting protein (RIP) and TNF receptor-associated factor 2 (TRAF2) to the cell membrane. Then, the IκB kinase (IKK) complex, composed of IKKα, IKKβ, and IKKγ/NFkB essential modulator (NEMO), is recruited to the TNFR1 signaling complex, which leads to IKKβ phosphorylation and activation. This results in the nuclear translocation of NFκB and its subsequent transactivation. BMI1 stimulates IKKβ phosphorylation and the nuclear translocation of NFκB, which stimulates Myc. This, in turn, activates BMI1, leading to a positive feedback loop.
